Triobp (MGI:MGI:1349410)
GO-CAM causal activity model. Organism: Mus musculus.

Annotated activities:
- Triobp has actin filament binding; occurs in auditory hair cell [direct assay: PMID 20510926]
- Triobp has actin filament binding [sequence orthology: GO_REF:0000008]
- Triobp acts causally upstream of or within sensory perception of sound [mutant phenotype: PMID 20510926]
- Triobp acts causally upstream of or within auditory receptor cell stereocilium organization [mutant phenotype: PMID 20510926]
- Triobp acts causally upstream of or within embryo development [mutant phenotype: PMID 20510926]
- Triobp acts causally upstream of or within positive regulation of substrate adhesion-dependent cell spreading [direct assay: PMID 11148140]
- Triobp acts causally upstream of or within actin filament bundle assembly (occurs in auditory hair cell) [direct assay: PMID 20510926]
- Triobp has protein binding; input Pjvk [physical interaction: PMID 28209736]
Other statements:
- Triobp (located in actin cytoskeleton) [sequence orthology: GO_REF:0000008]
- Triobp (located in cuticular plate (part of auditory hair cell)) [direct assay: PMID 20510926]
- Triobp (located in stereocilium (part of auditory hair cell)) [direct assay: PMID 20510926]
- Triobp (located in stereocilium base (part of auditory hair cell)) [direct assay: PMID 20510926]
- Triobp (located in stereocilium base (part of auditory hair cell)) [direct assay: PMID 28209736]
- Triobp (located in stereocilium shaft (part of auditory hair cell)) [direct assay: PMID 20510926]